CBS
Organism: Homo sapiens

Complexes listed under this subunit:
- CBS x6 [PDB; PDB:4l3v, PDB:9hif, PDB:1jbq, PDB:4coo, PDB:8s5m, PDB:8s5i, PDB:4l28, PDB:8s5h]